Candidate Homo sapiens genes, from OCR of the figure and alias matching: CFL1, ABI2, ACTA2, ACTB, ACTC1, ACTG2, CFL2, ACTA1, DSTN, ACTG1

Caption: Summary and working hypothesis. a Schematic showing tension on actin filaments and their twisting, which have been reported by previous studies using in vitro reconstituted actin filaments, –. Actin filaments (red) alter their helical pitch in response to applied forces (blue arrows). cofilin (magenta) preferentially binds to twisted, mechanically relaxed actin filaments. b Summary of the working hypothesis. See the main text for details. Upper and bottom dashed arrows indicate an unidentified pathway regulating directional cell rearrangement downstream to AIP1/cofilin or actin turnover, which may potentially function via E-cad transport
Paper: AIP1 and cofilin ensure a resistance to tissue tension and promote directional cell rearrangement. Keisuke Ikawa, et al. Nat Commun. 2018;9:3295. PMC6131156, Fig. 10
Pathway figure: Summary and working hypothesis
